NXPE1 (Homo sapiens): relations recorded in Comparative Toxicogenomics Database
Gene-to-gene relations here were derived automatically, often by joining two papers through a shared chemical. They need not mean that one gene acts on the other.

NXPE1 is affected by (+)-catechin [PMID 24763279]; CGP 52608 [PMID 28238834]; aflatoxin B1 [PMID 27153756]; benzo[a]pyrene [PMID 27901495].
NXPE1 is in a complex with RORA.